Reactions and enzymes of one metabolic pathway
1. S,S-dimethyl-beta-propiothetin = dimethyl sulfide + acrylate
   enzyme: dimethylpropiothetin dethiomethylase (EC 4.4.1.3)
   note: natural substrates
   ids: KEGG R02574; MetaCyc DIMETHYLPROPIOTHETIN-DETHIOMETHYLASE-RXN; BRENDA BR3442
Gene names in square brackets are Swiss-Prot proteins with that EC number.

Pathway: superpathway of dimethylsulfoniopropanoate degradation (MetaCyc pathway; reactions matched in BKMS-react)